Reaction: 1,2-Diacyl-sn-glycerol (1,2-di-(11Z)-octadecenoyl, 18:1(11Z)/18:1(11Z)) + phosphate = 1-(11Z)-octadecenoyl,2-(11Z)-octadecenoyl-sn-glycerol 3-phosphate + H2O
Not balanced or not checked.
Compounds:
- 1,2-Diacyl-sn-glycerol (1,2-di-(11Z)-octadecenoyl, 18:1(11Z)/18:1(11Z)) (MNXM145577; biggM:12dgr18111Z18111Z)
- phosphate (MNXM9; chebi:43474), HO4P, charge -2, SMILES [H]OP(=O)([O-])[O-]
- 1-(11Z)-octadecenoyl,2-(11Z)-octadecenoyl-sn-glycerol 3-phosphate (MNXM145833; biggM:pa18111Z18111Z)
- H2O (WATER; mnx:WATER), H2O, charge 0, SMILES [H]O[H]

The same reaction in each source database:
- BiGG: Phosphate + 1,2-Diacyl-sn-glycerol (1,2-di-(11Z)-octadecenoyl, 18:1(11Z)/18:1(11Z)) = H2O H2O + 1-(11Z)-octadecenoyl,2-(11Z)-octadecenoyl-sn-glycerol 3-phosphate
- ModelSEED: H2O + 1-(11Z)-octadecenoyl,2-(11Z)-octadecenoyl-sn-glycerol 3-phosphate = Phosphate + 1,2-Diacyl-sn-glycerol (1,2-di-(11Z)-octadecenoyl, 18:1(11Z)/18:1(11Z))

Names: Phosphatidate phosphatase (18:1(11Z)/18:1(11Z)); phosphatidate phosphatase (18:1(11Z)/18:1(11Z)); R_PAPA181

Source identifiers: BiGG PAPA181_1, ModelSEED rxn35001
MetaNetX MNXR102363
